Organism: Klebsiella pneumoniae subsp. pneumoniae (strain ATCC 700721 / MGH 78578)

Sub-pathway: S-adenosyl-L-methionine from L-methionine
Step 1 of 1: S-adenosylmethionine synthase, gene metK (KPN78578_33110), UniProt A6TDV1, EC 2.5.1.6
  L-methionine + ATP + H2O = S-adenosyl-L-methionine + phosphate + diphosphate [RHEA:21080]
  Cofactors: Mg(2+), K(+)
  Location: Cytoplasm
  Function: Catalyzes the formation of S-adenosylmethionine (AdoMet) from methionine and ATP. The overall synthetic reaction is composed of two sequential steps, AdoMet formation and the subsequent tripolyphosphate hydrolysis which occurs prior to release of AdoMet from the enzyme.
  Evidence for the pathway: by sequence model

Pathway: S-adenosyl-L-methionine biosynthesis (amino-acid biosynthesis) in Klebsiella pneumoniae subsp. pneumoniae (strain ATCC 700721 / MGH 78578).
